Enzyme: nicotinamidase
EC 3.5.1.19
Class: Hydrolases > Acting on carbon-nitrogen bonds, other than peptide bonds > In linear amides
Systematic name: nicotinamide amidohydrolase
Also called: nicotinamide deaminase; nicotinamide amidase; YNDase

Reaction:
- nicotinamide + H2O = nicotinate + NH3

Reactions in KEGG:
- Amide + H2O <=> Carboxylate + Ammonia (R06134)
- Nicotinamide + H2O <=> Nicotinate + Ammonia (R01268)

Substrates:
- nicotinamide; H2O

Products:
- nicotinate; NH3

Pathways:
- Nicotinate and nicotinamide metabolism (map00760)
- Metabolic pathways (map01100)

Orthologs:
- nicotinamidase (NIC1, K28925): Arabidopsis NIC1
- nicotinamidase (NIC2_3, K28926): Arabidopsis NIC3, NIC2
- nicotinamidase (PNC1, K01440): budding yeast PNC1
- nicotinamidase/pyrazinamidase (pncA, K08281): E. coli pncA

History:
- EC 3.5.1.19 created 1972

References:
- PETRACK B et al. NICOTINAMIDE DEAMIDASE FROM MAMMALIAN LIVER. J Biol Chem 240:1725-30 (1965) PMID:14285515
- Sarma DSR et al. Studies on the enzymes involved in nicotinamide adenine dinucleotide metabolism in Aspergillus niger. Biochim Biophys Acta 81:311-322 (1964)
